Candidate Homo sapiens genes, from OCR of the figure and alias matching: PON2, ATF6, EIF2A, GSK3B

Caption: Overview of PON2 and its regulation of different key cell signaling pathways involved in cancer. (A) PON2 expression is transcriptionally regulated by p53. This in turn regulates glucose uptake by GLUT1 and thus inhibit the AMPK pathway of cell death. (B) Similarly, PON2 inhibits ER stress induced CHOP expression as well as cardiolipin peroxidation and cytochrome C release in mitochondria, thereby preventing apoptosis. (C) PON2 activates RISK pathway and helps in reducing mitochondrial dysfunction.
Paper: Insights into the role of paraoxonase 2 in human pathophysiology. Fauzia Parween, et al. J Biosci. 2022;47(1):4. PMC8721187, F3
Pathway figure: Insights into the role of paraoxonase 2 in human pathophysiology
